Organism: Homo sapiens

Components:
SCRIB (Protein scribble homolog, UniProt Q14160)
LLGL1 (Lethal(2) giant larvae protein homolog 1, UniProt Q15334)
DLG2 (MAGUK scaffold protein DLG2, UniProt Q15700)

Evidence: biological system reconstruction evidence based on inference from background scientific knowledge used in manual assertion (ECO:0005547)
References: PMID 32411799, PMID 23397623, PMID 32697665

Complex: Scribble cell polarity complex, DLG2-LLGL1-SCRIB variant
Complex Portal accession: CPX-6191
Also called: Scribble/Lgl/Dlg polarity protein complex

Evolutionarily conserved complex that acts as a key regulator of cell polarity and cell shape. It plays a major role in establishment, regulation, and maintenance of apicobasal polarity in epithelial cells. It localizes to the basolateral membrane in epithelial cells and is required for proper localization of the other PDZ protein complexes involved in apicobasal polarity: CRUMBS (CPX-6166, CPX-6167 and CPX-6180) and PAR.

Properties: In humans they exist five DLG (DLG1-5) and two LGL (LLGL1-2) genes.

Gene Ontology: establishment or maintenance of epithelial cell apical/basal polarity (GO:0045197); adherens junction (GO:0005912)